One subsystem of iCW773R, a genome-scale metabolic model of Corynebacterium glutamicum ATCC 13032: 15 reactions and 11 genes.
The model file names no subsystems; reactions are grouped by the subsystem or pathway that their identifiers have in BiGG, VMH, KEGG or MetaCyc, so a group may be only a fragment of its pathway.

1. acetolactate synthase, EC 2.2.1.6
   H+ + 2 Pyruvate → (S)-2-Acetolactate + CO2  (cytosol)
   Genes: CGL_RS06330 and ilvN

2. ketol-acid reductoisomerase (2,3-dihydroxy-3-methylbutanoate), EC 1.1.1.86
   (R)-2,3-Dihydroxy-3-methylbutanoate + NADP+ ⇌ (S)-2-Acetolactate + H+ + NADPH  (cytosol)
   Genes: ilvC

3. dihydroxy-acid dehydratase (2,3-dihydroxy-3-methylbutanoate), EC 4.2.1.9
   (R)-2,3-Dihydroxy-3-methylbutanoate → 3-Methyl-2-oxobutanoate + H2O  (cytosol)
   Genes: ilvD

4. 2-isopropylmalate synthase, EC 2.3.3.13
   3-Methyl-2-oxobutanoate + Acetyl-CoA + H2O → 3-Carboxy-3-hydroxy-4-methylpentanoate + CoA + H+  (cytosol)
   Genes: leuA

5. 2-isopropylmalate hydratase, EC 4.2.1.33
   2-Isopropylmaleate + H2O ⇌ 3-Carboxy-3-hydroxy-4-methylpentanoate  (cytosol)
   Genes: leuC and leuD

6. valine transaminase, EC 2.6.1.42
   3-Methyl-2-oxobutanoate + L-Glutamate → 2-Oxoglutarate + L-Valine  (cytosol)
   Genes: Cgl2204

7. isoleucine transaminase, EC 2.6.1.42
   (S)-3-Methyl-2-oxopentanoate + L-Glutamate ⇌ 2-Oxoglutarate + L-Isoleucine  (cytosol)
   Genes: Cgl2204

8. leucine transaminase (irreversible), EC 2.6.1.42
   4-Methyl-2-oxopentanoate + L-Glutamate ⇌ 2-Oxoglutarate + L-Leucine  (cytosol)
   Genes: Cgl2204

9. 3-isopropylmalate dehydrogenase, EC 1.1.1.85
   3-Carboxy-2-hydroxy-4-methylpentanoate + NAD+ → 3-Carboxy-4-methyl-2-oxopentanoate + H+ + NADH  (cytosol)
   Genes: CGL_RS06400

10. 2-Oxo-4-methyl-3-carboxypentanoate decarboxylation, EC 1.1.1.85
   3-Carboxy-4-methyl-2-oxopentanoate + H+ → 4-Methyl-2-oxopentanoate + CO2  (cytosol)

11. 3-isopropylmalate dehydratase, EC 4.2.1.33
   3-Carboxy-2-hydroxy-4-methylpentanoate ⇌ 2-Isopropylmaleate + H2O  (cytosol)
   Genes: leuC and leuD

12. L-threonine deaminase, EC 4.3.1.19
   L-Threonine → 2-Oxobutanoate + Ammonium  (cytosol)
   Genes: CGL_RS04905 or ilvA

13. 2-aceto-2-hydroxybutanoate synthase, EC 2.2.1.6
   2-Oxobutanoate + H+ + Pyruvate → (S)-2-Aceto-2-hydroxybutanoate + CO2  (cytosol)
   Genes: CGL_RS06330 and ilvN

14. ketol-acid reductoisomerase (2-Acetolactate), EC 1.1.1.86
   (S)-2-Aceto-2-hydroxybutanoate + H+ + NADPH ⇌ (R)-2,3-Dihydroxy-3-methylpentanoate + NADP+  (cytosol)
   Genes: ilvC

15. Dihydroxy-acid dehydratase (2,3-dihydroxy-3-methylpentanoate), EC 4.2.1.9
   (R)-2,3-Dihydroxy-3-methylpentanoate → (S)-3-Methyl-2-oxopentanoate + H2O  (cytosol)
   Genes: ilvD

Subsystem: Valine, leucine, and isoleucine metabolism